beta-D-GlcNAc-(1->4)-alpha-D-GlcNAc-PP-undecaprenol (cpd47201) in ModelSEED biochemistry

formula C71H116N2O17P2, charge -2, mass 1331.648; SMILES CC(=O)N[C@H]1[C@@H](OP(=O)([O-])OP(=O)([O-])OC/C=C(/C)CC/C=C(/C)CC/C=C(/C)CC/C=C(/C)CC/C=C(/C)CC/C=C(/C)CC/C=C(/C)CC/C=C(/C)CC/C=C(/C)CC/C=C(/C)CCC=C(C)C)O[C@H](CO)[C@@H](O[C@@H]2O[C@H](CO)[C@@H](O)[C@H](O)[C@H]2NC(C)=O)[C@@H]1O; InChIKey CALMUTCFVFZDOC-JSCINORDSA-L

Synonyms: N-acetyl-beta-D-glucosaminyl-(1->4)-N-acetyl-alpha-D-glucosaminyl-diphospho-ditrans,octacis-undecaprenol

MetaCyc CPD-23872

Formed in:
- UDP-N-acetylglucosamine + Undecaprenyl diphospho N-acetyl-glucosamine <=> UDP + H+ + beta-D-GlcNAc-(1->4)-alpha-D-GlcNAc-PP-undecaprenol (rxn57697)
Consumed in:
- GDP-mannose + beta-D-GlcNAc-(1->4)-alpha-D-GlcNAc-PP-undecaprenol <=> GDP + H+ + alpha-D-Man-(1->3)-beta-D-GlcNAc-(1->4)-alpha-D-GlcNAc-PP-undecaprenol (rxn59460)